Pathway figure: General flavonoid biosynthesis pathway
Paper: Evolutionary dynamics of the proanthocyanidin biosynthesis gene LAR. Maria F. Marin-Recinos, et al. BMC Genomics. 2026;27(NA). PMC12831355, F1

Caption: Schematic representation of the general flavonoid biosynthesis pathway. Enzyme names are abbreviated as follows: PAL - phenylalanine ammonia-lyase, C4H - cinnamic acid 4-hydroxylase, 4CL − 4-coumarate-CoA ligase, CHS - chalcone synthase, CHI - chalcone isomerase, FNS - flavone synthase, F3H - flavanone 3-hydroxylase, FLS - flavonol synthase, DFR - dihydroflavonol 4-reductase, ANS - anthocyanidin synthase, arGST – anthocyanin-related glutathione S-transferase, GT - UDP-dependent anthocyanidin- 3-O-glucosyltransferase, ANR - anthocyanidin reductase
